# Zur regulon

Organism: Brucella melitensis 16M
Source: RegPrecise 3
Regulator type: Transcription factor
Regulation mode: repressor
Size: 5 genes in 2 operons
Method: comparative genomics reconstruction; positions are relative to the first gene's start codon

Regulated operons:
Operon znuA2-yciC2
  Site: CAGACGTTATAGCATAACGTAAT at -106 (score 5.3)
  znuA2 (BMEII0178): Zinc ABC transporter, periplasmic-binding protein ZnuA
  yciC2 (BMEII0179): Putative Putative zinc chaperone, COG0523 family
Operon znuC2-znuB2-zur
  Site: GATATGTTATTTTATTACGCAAA at -183 (score 5.4)
  znuC2 (BMEII0177): Zinc ABC transporter, ATP-binding protein ZnuC
  znuB2 (BMEII0176): Zinc ABC transporter, inner membrane permease protein ZnuB
  zur (BMEII0175): Zinc uptake regulation protein Zur

Biological process: Zinc homeostasis
Effector: Zinc ion, (Zn2+)
Regulator family: FUR
Regulator locus tag: BMEII0175
Regulog: Zur - Rhizobiales
